Metformin Protects Cardiomyocyte from Doxorubicin Induced Cytotoxicity through an AMP-Activated Protein Kinase Dependent Signaling Pathway: An In Vitro Study
Metformin Protects Cardiomyocyte from Doxorubicin Induced Cytotoxicity through an AMP-Activated Protein Kinase Dependent Signaling Pathway: An In Vitro Study. Laura C. Kobashigawa, et al. PLoS One. 2014;9(8):e104888. PMC4134245, F7

Low dose (0.1 mM) Met induces moderate AMPK activation which is followed by sequential activations of PKA, Src and PDGFR and results in protection of the cells from Dox toxicity. High dose (1.0 mM) Met also leads to the sequential activations of AMPK, PKA and Src. With both dosages of the Met treatment, Dox induced ROS generations and [Ca2+]i levels are suppressed. However, the excessive activities of AMPK with the high dose Met causes a suppression of PDGFR expression in cardiomyocytes and the protective effect of low dose Met is abrogated.

Candidate Homo sapiens genes, from OCR of the figure and alias matching: PRKAA1, PRKAA2, PRKAB1, PRKAB2, PRKAG1, PRKAG2, PRKAG3, PRKAR1A, PRKAR1B, PRKAR2A, PRKAR2B, PRKACA, PRKACB, PRKACG, PDGFRB, PDGFRA, SRC, FGR, FYN, YES1, CA11, GKN1
